MNXR154939: Transport of N-Acetylmethionine, Intracellular

Reaction: N-acetyl-L-methionine [side 1] = N-acetyl-L-methionine [side 2]
Mass and charge balanced. Transport between compartments.
Compounds:
- N-acetyl-L-methionine (MNXM731431; chebi:71670), C7H12NO3S, charge -1, SMILES CSCC[C@H](NC(C)=O)C(=O)[O-]

The same reaction in each source database:
- BiGG C02712tm (Transport of N-Acetylmethionine, Intracellular): N-Acetylmethionine [mitochondrion] = N-Acetylmethionine [cytosol]
- BiGG DM_C02712_c (Demand for N-Acetylmethionine): N-Acetylmethionine [model boundary] = N-Acetylmethionine [cytosol]
- BiGG EX_C02712_e (Exchange of N-Acetylmethionine): N-Acetylmethionine [model boundary] = N-Acetylmethionine [extracellular]
- VMH C02712tm: N-Acetylmethionine [cytosol] => N-Acetylmethionine [mitochondrion]
